Reaction: (11Z)-eicosenoate [side 1] = (11Z)-eicosenoate [side 2]
Mass and charge balanced. Transport between compartments.
Compounds:
- (11Z)-eicosenoate (MNXM1107952; chebi:32426), C20H37O2, charge -1, SMILES CCCCCCCC/C=C\CCCCCCCCCC(=O)[O-]

The same reaction in each source database:
- BiGG: 11-cis-eicosenoate [model boundary] = 11-cis-eicosenoate [extracellular]
- BiGG: 11-cis-eicosenoate [cytosol] = 11-cis-eicosenoate [extracellular]
- VMH: Eicosenoic acid [extracellular] => Eicosenoic acid [cytosol]
- VMH: Eicosenoic acid [lysosome] => Eicosenoic acid [cytosol]

Names: Exchange of 11-Cis-Eicosenoate; HMR 0292

Source identifiers: BiGG EX_CE2510_e, BiGG HMR_0292, VMH HMR_0292, VMH HMR_9767
MetaNetX MNXR156441
